Organism: Shewanella sediminis (strain HAW-EB3)

Sub-pathway: D-alanine from L-alanine
Step 1 of 1: Alanine racemase, gene alr (Ssed_0763), UniProt A8FRA1, EC 5.1.1.1
  L-alanine = D-alanine [RHEA:20249]
  Cofactors: pyridoxal 5'-phosphate
  Function: Catalyzes the interconversion of L-alanine and D-alanine. May also act on other amino acids.
  Evidence for the pathway: by sequence model

Pathway: D-alanine biosynthesis (amino-acid biosynthesis) in Shewanella sediminis (strain HAW-EB3).
